Ortholog: fatty acid omega-hydroxylase
KEGG ortholog K15402
Symbol: CYP86B1
EC: 1.14.-.-

## Reactions catalysed
- Docosanoic acid + NADPH + Oxygen + H+ <=> 22-Hydroxydocosanoate + NADP+ + H2O (R09454)

## Pathways
- Cutin, suberine and wax biosynthesis (map00073)

## Functional classification
- KEGG Orthology (KO) > Brite Hierarchies > Protein families: metabolism > Cytochrome P450
- Cytochrome P450 > Cytochrome P450, plant type > CYP86 family

## Genes in model organisms
- Arabidopsis thaliana (thale cress): AT5G08250, CYP86B1
- Oryza sativa japonica (Japanese rice): 4348947

## References
- Compagnon V et al. CYP86B1 is required for very long chain omega-hydroxyacid and alpha, omega -dicarboxylic acid synthesis in root and seed suberin polyester. Plant Physiol 150:1831-43 (2009) doi:10.1104/pp.109.141408
